MNXR153304: CDP-diacylglycerol synthetase (n-C14:1)

Reaction: CTP + 1,2-ditetradec-7-enoyl-sn-glycerol 3-phosphate = diphosphate + CDP-1,2-ditetradec-7-enoylglycerol
Mass and charge balanced.
Compounds:
- CTP (MNXM1103718; chebi:37563), C9H12N3O14P3, charge -4, SMILES NC1=NC(=O)N([C@@H]2O[C@H](COP(=O)([O-])OP(=O)([O-])OP(=O)([O-])[O-])[C@@H](O)[C@H]2O)C=C1
- 1,2-ditetradec-7-enoyl-sn-glycerol 3-phosphate (MNXM90512; biggM:pa141), C31H56O8P, charge -1, SMILES CCCCCCC=CCCCCCC(=O)OCC(COP(=O)([O-])O)OC(=O)CCCCCC=CCCCCCC
- diphosphate (MNXM11; chebi:33019), HO7P2, charge -3, SMILES [H]OP(=O)([O-])OP(=O)([O-])[O-]
- CDP-1,2-ditetradec-7-enoylglycerol (MNXM736325; biggM:cdpdtdec7eg), C40H67N3O15P2, charge -2, SMILES CCCCCCC=CCCCCCC(=O)OCC(COP(=O)([O-])OP(=O)([O-])OCC1OC(N2C=CC(N)=NC2=O)C(O)C1O)OC(=O)CCCCCC=CCCCCCC
EC numbers: 2.7.7.41 (phosphatidate cytidylyltransferase)

The same reaction in each source database:
- BiGG DASYN141 (CDP-diacylglycerol synthetase (n-C14:1)): CDP-1,2-ditetradec-7-enoylglycerol + Diphosphate = CTP C9H12N3O14P3 + H+ + 1,2-ditetradec-7-enoyl-sn-glycerol 3-phosphate
